Relations of Homo sapiens F13A1 in Comparative Toxicogenomics Database, through Pathway Commons
Pathway Commons computed the links between genes from records about chemicals. Many just mean that two genes share a chemical or a treatment in the cited papers.

F13A1 has its expression controlled by ESR2 [PMID 14699072]; NOG [PMID 27188386].
F13A1 is affected by 1-chloro-2,4-dinitrobenzene [PMID 17374397]; 17beta-estradiol [PMID 14699072, 17404688, 20660070]; 4-(ethoxymethylene)-2-phenyloxazol-5-one [PMID 17374397]; Arsenic Trioxide [PMID 20458559]; CGP 52608 [PMID 28238834]; FREE Fe [PMID 20368581]; Iron [PMID 20368581]; N(alpha)-methyl-L-tryptophan [PMID 31054353]; Vitamin D metabolite [PMID 20368581]; aflatoxin B1 [PMID 30157460]; all-trans-retinoic acid [PMID 23724009]; belinostat [PMID 27188386]; benzene [PMID 19162166]; benzo[a]pyrene [PMID 27901495]; calcitriol [PMID 26485663]; dorsomorphin [PMID 27188386]; doxorubicin [PMID 29803840]; eugenol [PMID 17374397]; ivermectin [PMID 32959892]; lead diacetate [PMID 27562236]; medroxyprogesterone acetate [PMID 20843944]; methotrexate [PMID 24449571]; mifepristone [PMID 17584828]; nickel sulfate [PMID 16780908, 17374397]; paraquat [PMID 34097952].
F13A1 is affected by phenylmercury acetate [PMID 26272509, 27188386]; progesterone [PMID 17404688, 20660070]; raloxifene hydrochloride [PMID 14699072]; succimer [PMID 26378955]; sulforaphane [PMID 26833863]; tamoxifen [PMID 14699072]; tebuconazole [PMID 30458266]; valproic acid [PMID 12859294, 23179753, 25979313]; vorinostat [PMID 27188386].
F13A1 is in a complex with RORA.